A compound

[Properties]
* Formula: C28H27NO4S
* Exact mass: 473.1661
* Mol weight: 473.58

Name of this compound: Raloxifene
KEGG compound C07228
Also called: LY 139481

[Comment]
* Same as: D08465

[Cross-references]
* CAS: 84449-90-1
* PubChem: 9437
* PDB-CCD: RAL[PDBj]
* NIKKAJI: J22.982B
